Organism: Homo sapiens
Source: TRRUST v2
Content: regulatory links found by sentence-based text mining and checked by hand

Activated targets (3):
- TFF1 (trefoil factor 1): PMID 11517191, 10037443
- TGFA (transforming growth factor alpha): PMID 11517191
- CDKN1A (cyclin dependent kinase inhibitor 1A): PMID 11517191

Repressed targets (4):
- BRCA2 (BRCA2 DNA repair associated): PMID 18765668
- CRH (corticotropin releasing hormone): PMID 12161509
- INSR (insulin receptor): PMID 22099628
- SERPINE1 (serpin family E member 1): PMID 15217907

Targets, direction not stated (12):
- AVP (arginine vasopressin): PMID 11089536
- CD68 (CD68 molecule): PMID 11517296
- CHAT (choline O-acetyltransferase): PMID 10037443
- CTSD (cathepsin D): PMID 10037443
- FOS (Fos proto-oncogene, AP-1 transcription factor subunit): PMID 10037443
- JUN (Jun proto-oncogene, AP-1 transcription factor subunit): PMID 10037443
- MKNK2 (MAPK interacting serine/threonine kinase 2): PMID 11013076
- OXT (oxytocin/neurophysin I prepropeptide): PMID 10411324
- PELP1 (proline, glutamate and leucine rich protein 1): PMID 15087130
- PTPRC (protein tyrosine phosphatase receptor type C): PMID 11517296
- TERT (telomerase reverse transcriptase): PMID 12122114
- VEGFA (vascular endothelial growth factor A): PMID 10995484

Transcription factor: ESR2 (estrogen receptor 2)
